Pathway figure: Degradation of protocatechuic acid is categorized as 3, 4-cleavage pathway, 4, 5-cleavage pathway, and 2, 3-cleavage pathway
Paper: Depolymerization and conversion of lignin to value-added bioproducts by microbial and enzymatic catalysis. Caihong Weng, et al. Biotechnol Biofuels. 2021;14:84. PMC8019502, Fig. 7
Possible Homo sapiens genes, matched automatically to the figure's text: PRAC1, CSAD, TYRP1, C2, MATN3

Caption: The degradation of protocatechuic acid is categorized as 3, 4-cleavage pathway, 4, 5-cleavage pathway, and 2, 3-cleavage pathway. However, the degradation of catechol is mainly catalyzed by dioxygenases through ortho- or meta-cleavage pathway []. After completing aromatic ring cleavage, the molecules succinate, acetyl-CoA, and pyruvate enter the TCA cycle for cell growth and products’ synthesis
